MNXR114986: 1-pyrroline dehydrogenase

Reaction: NADH + 4-aminobutanoate + 2 H(+) = 1-pyrroline + NAD(+) + 2 H2O
Mass and charge balanced.
Compounds:
- NADH (MNXM10; chebi:57945), C21H27N7O14P2, charge -2, SMILES NC(=O)C1=CN([C@@H]2O[C@H](COP(=O)([O-])OP(=O)([O-])OC[C@H]3O[C@@H](N4C=NC5=C4N=CN=C5N)[C@H](O)[C@@H]3O)[C@@H](O)[C@H]2O)C=CC1
- 4-aminobutanoate (MNXM192; chebi:59888), C4H9NO2, charge 0, SMILES [NH3+]CCCC(=O)[O-]
- H(+) (MNXM1; mnx:PROTON), H, charge 1, SMILES [H+]
- 1-pyrroline (MNXM1880; chebi:36781), C4H8N, charge 1, SMILES C1=[NH+]CCC1
- NAD(+) (MNXM8; chebi:57540), C21H26N7O14P2, charge -1, SMILES NC(=O)C1=CC=C[N+]([C@@H]2O[C@H](COP(=O)([O-])OP(=O)([O-])OC[C@H]3O[C@@H](N4C=NC5=C4N=CN=C5N)[C@H](O)[C@@H]3O)[C@@H](O)[C@H]2O)=C1
- H2O (WATER; mnx:WATER), H2O, charge 0, SMILES [H]O[H]
EC numbers: 1.2.1; 1.2.1.19 (aminobutyraldehyde dehydrogenase)

The same reaction in each source database:
- MetaCyc 1.5.1.35-RXN (1-pyrroline dehydrogenase): 1-pyrroline + NAD+ + 2 H2O = 4-aminobutanoate + NADH + 2 H+
- SABIO-RK 12834: NAD+ + 2 H2O + 1-Pyrroline = NADH + H+ + 4-Aminobutanoate
- ModelSEED rxn13788 (1-pyrroline dehydrogenase; 1.5.1.35-RXN.c): 2 H2O + NAD + 1-Pyrroline = NADH + 2 H+ + GABA
